Pathway figure: P2X7 Receptor Regulation of Non-Classical Secretion from Immune Effector Cells
Paper: P2X7 Receptor Regulation of Non-Classical Secretion from Immune Effector Cells. George R. Dubyak. Cell Microbiol. ;14(11):1697-1706. PMC3473166, F1
Text mining of the figure suggests these Homo sapiens genes: ATP8A2, IL1B, P2RX7, IL18, NLRP3, STS, PYCARD

Caption: The figure illustrates the signaling cascade (left side of a generic myeloid leukocyte) by which extracellular ATP-induced gating of P2X7 receptor channels serially triggers changes in intracellular cation concentrations, perturbation of mitochondrial function, and assembly of NLRP3/ASC/Procaspase-1 inflammasome complexes in macrophages, monocytes, dendritic cells, or microglial cells. Accumulation of active caspase-1 in the cytosol facilitates efficient proteolytic processing of cytosolic proIL-1β (a 33 kDa protein) to the mature, 17 kDa IL-1β cyotokine. The right sight of the figure illustrates the four major pathways of non-classical secretion (also termed unconventional secretion) by the cytosolic IL-1β can be exported to the extracellular compartment. These include: the 1) exosome pathway (violet); 2) the microvesicle pathway (black); 3) two variants of the autophagy pathway that may involve exocytosis of either autophagosomes (green) or autophagolysosomes (blue); 4) the secretory lysosome pathway (red). The bottom left of the figure illustrates a fifth pathway (brown) for IL-1b export as a secondary sequelae of regulated macrophage death by caspase-1 dependent pyroptosis or, possibly, damaged mitochondria-dependent necroptosis. Abbreviations: MitoDNA (mitochondrial DNA); MVB (multivesicular body).
